Organism: Corynebacterium glutamicum (strain R)

Sub-pathway: glycine from L-serine
Step 1 of 1: Serine hydroxymethyltransferase, gene glyA (cgR_1087), UniProt A4QCW6, EC 2.1.2.1
  (6R)-5,10-methylene-5,6,7,8-tetrahydrofolate + glycine + H2O = (6S)-5,6,7,8-tetrahydrofolate + L-serine [RHEA:15481]
  Cofactors: pyridoxal 5'-phosphate
  Location: Cytoplasm
  Evidence for the pathway: by sequence model

Pathway: glycine biosynthesis (amino-acid biosynthesis) in Corynebacterium glutamicum (strain R).
